HTH-type transcriptional regulator, sugar sensing transcriptional regulator
KEGG ortholog K23356
Symbol: trmB

Functional classification:
- KEGG Orthology (KO) > Brite Hierarchies > Protein families: genetic information processing > Transcription factors
- Transcription factors > Prokaryotic type > Helix-turn-helix > Other families

Genes in model organisms:
- Bacillus subtilis subsp. subtilis 168: yrhO

Cross-references:
- COG: COG1378

References:
- Schmid AK et al. A single transcription factor regulates evolutionarily diverse but functionally linked metabolic pathways in response to nutrient availability. Mol Syst Biol 5:282 (2009) doi:10.1038/msb.2009.40
